Peptidyl-tRNA hydrolase ICT1, mitochondrial (gene ICT1, UniProt Q14197, HMDBP11792, locus 17q25.1); also called Digestion substraction 1, Immature colon carcinoma transcript 1 protein, DS-1

Organism: Homo sapiens
EC: 3.1.1.29
Specific function: Essential peptidyl-tRNA hydrolase component of the mitochondrial large ribosomal subunit. Acts as a codon-independent translation release factor that has lost all stop codon specificity and directs the termination of translation in mitochondrion, possibly in case of abortive elongation. May be involved in the hydrolysis of peptidyl-tRNAs that have been prematurely terminated and thus in the recycling of stalled mitochondrial ribosomes.
Domains: RF-1 (PF00472)

Reactions:
N-substituted aminoacyl-tRNA+Water = N-substituted amino acid + tRNA (experimental data)

Associated metabolites:
Water

Gene Ontology:
Biological process: mitochondrial translational termination
Cellular component: mitochondrial large ribosomal subunit
Molecular function: aminoacyl-tRNA hydrolase activity; translation release factor activity, codon nonspecific